Proposed model for an underlying P2XR-channel purinergic signaling loop within the glucose-stimulated insulin secretion coupling pathway
Extracellular ATP and zinc are co-secreted with insulin and activate multiple P2X purinergic receptor channels expressed by islet beta-cells to potentiate insulin secretion. Clintoria Richards-Williams, et al. Purinergic Signal. 2008 Dec;4(4):393-405. PMC2583209, F8

Proposed model for an underlying P2XR-channel purinergic signaling loop within the glucose-stimulated insulin secretion coupling pathway. An increase in the extracellular glucose concentration leads to a series of events that result in the secretion of ATP and zinc into the islet microenvironment. Extracellular ATP and zinc bind to and activate a specific subtype of P2XR channels expressed by β-cells. The stimulation of these ATP-gated and zinc-modulated P2XR channels activates calcium influx from extracellular stores that synergizes with voltage-dependent calcium channel-driven calcium influx to enhance glucose-stimulated insulin secretion

Automatic matches of the figure's words to Homo sapiens gene names (unchecked): ABCC8, KCNJ11, SLC2A1, ATP8A2, WDTC1
